dTDP-3-oxo-6-deoxy-D-glucose (cpd08706) in ModelSEED biochemistry

formula C16H22N2O15P2, charge -2, mass 544.0

Formed in:
- dTDP-4-oxo-6-deoxy-D-glucose <=> dTDP-3-oxo-6-deoxy-D-glucose (rxn04286)
Consumed in:
- L-Glutamate + dTDP-3-oxo-6-deoxy-D-glucose <=> 2-Oxoglutarate + dTDP-3-amino-3,6-dideoxy-D-glucose (rxn04285, EC 2.6.1.89)
- dTDP-3-oxo-6-deoxy-D-glucose <=> dTDP-3-oxo-4,6-dideoxy-D-glucose (rxn04287)